Pathway figure: Disruption of the FATB Gene in Arabidopsis Demonstrates an Essential Role of Saturated Fatty Acids in Plant Growth
Paper: Disruption of the FATB Gene in Arabidopsis Demonstrates an Essential Role of Saturated Fatty Acids in Plant Growth. Gustavo Bonaventure, et al. Plant Cell. 2003 Apr;15(4):1020-1033. PMC152346, F5

Caption: Simplified Scheme of Predicted Fluxes of C16 and C18 Fatty Acids in Membrane Leaf Glycerolipids of Arabidopsis Wild-Type, fatb-ko, and fatb-ko act1 Mutant Plants.The numbers in the figure represent average values of mol % units of C16 and C18 fatty acids accumulated in membrane glycerolipids. A range of values is given when alternative biosynthetic pathways were considered (see text for details). The average mol % units were calculated based on the mol % abundance of a particular fatty acid in a specific lipid, the relative abundance of the lipid, and the contribution of each pathway (prokaryotic and eukaryotic) to the synthesis of that lipid () (see Discussion for more details). Arrows represent the flux of acyl molecules through FATB and FATA, 3-ketoacyl-ACP synthase II (KAS-II), and lysophosphatidate sn-2 acyltransferase (LPAAT), which are either used for lipid biosynthesis in the plastid (prokaryotic pathway) or exported from the same organelle. ACT1 (glycerol-3-phosphate acyltransferase) transfers 18:1 to glycerol-3-phosphate in the prokaryotic pathway. Question marks indicate that (1) the actual flux of 16:0 through FATA in wild-type leaves is not known and an upper limit of 4 mol % units can be estimated based on fatb-ko data (however, flux through FATA in fatb-ko could be a compensatory mechanism) and (2) alternative pathways for the biosynthesis of phosphatidylglycerol in the fatb-ko act1 double mutant can be considered.
